nitrilotriacetate degradation

Source: MetaCyc pathway diagram

Identifier: PWY-6021

Processes:
1. FMNH2 + O2 + nitrilotriacetate => iminodiacetate + glyoxylate + H2O + FMN
   catalysed by: nitrilotriacetate monooxygenase (NtaA, NtaB) (inhibited by EDTA, 5,5'-dithio-bis-2-nitrobenzoate, p-hydroxymercuribenzoate, Ca2+, Fe2+)
2. iminodiacetate + H2O + A => glyoxylate + A(H2) + gly
   catalysed by: iminodiacetate dehydrogenase [membrane] (needs or is activated by Ba2+ [membrane], Mg2+ [membrane], Ca2+ [membrane]) (inhibited by Cu2+ [membrane], dibromothymoquinone [membrane], antimycin A [membrane], Ni2+ [membrane], Zn2+ [membrane], potassium cyanide [membrane], Mn2+ [membrane], Fe2+ [membrane])
